# Alpha-factor-transporting ATPase (STE6, YKL209C, UniProt P12866); also called Mating factor A secretion protein STE6, Multiple drug resistance protein homolog, P-glycoprotein

Organism: Saccharomyces cerevisiae S288C
EC: 7.4.2.7
Location: Membrane; Multi-pass membrane protein
General function: Involved in ATP binding
Specific function: STE6 is required in yeast MATA cells for production of A-factor pheromone. STE6 is involved in the transport of the farnesyl-derivation of the A-factor pheromone

## Metabolites
Adenosine triphosphate; phosphate; ADP

## Gene Ontology
Component: intrinsic to membrane; integral to membrane; cell part; membrane part
Function: hydrolase activity, acting on acid anhydrides; hydrolase activity, acting on acid anhydrides, in phosphorus-containing anhydrides; binding; primary active transmembrane transporter activity; nucleoside binding; P-P-bond-hydrolysis-driven transmembrane transporter activity; ATPase activity, coupled to transmembrane movement of substances; purine nucleoside binding; pyrophosphatase activity; adenyl nucleotide binding; nucleoside-triphosphatase activity; adenyl ribonucleotide binding; ATPase activity; ATP binding; nucleotide binding; transporter activity; transmembrane transporter activity; active transmembrane transporter activity; catalytic activity; hydrolase activity
Process: transmembrane transport; establishment of localization; transport

## References
PMID 2569166, PMID 2686977, PMID 8196765, PMID 3517872, PMID 1935899, PMID 8045256, PMID 8662764, PMID 12872131, PMID 16847258